A biochemical reaction

Equation:
(S)-2-Methylbutanoyl-CoA + Malonyl-[acyl-carrier protein] <=> (4S)-4-Methyl-3-oxohexanoyl-[acyl-carrier-protein] + CoA + CO2

Compounds:
CoA (C00010, C21H36N7O16P3S)
CO2 (C00011, CO2)
Malonyl-[acyl-carrier protein] (C01209, C3H3O3SR)
(S)-2-Methylbutanoyl-CoA (C15980, C26H44N7O17P3S)
(4S)-4-Methyl-3-oxohexanoyl-[acyl-carrier-protein] (C22370, C7H11O2SR)

Substrate-product pairs:
CoA / (S)-2-Methylbutanoyl-CoA (RC00004)

This reaction is (2S)-2-methylbutanoyl-CoA:malonyl-[acyl-carrier protein] C-acyltransferase.
KEGG reaction R12734

Enzymes:
branched-chain beta-ketoacyl-[acyl-carrier-protein] synthase (EC 2.3.1.300)
